probable transcriptional regulator (PA1138)

Organism: Pseudomonas aeruginosa PAO1
Location: Cytoplasmic
General function: regulation of transcription, DNA-templated
Specific function: sequence-specific DNA binding transcription factor activity